Organism: Nicotiana sylvestris (Wood tobacco) (South American tobacco)

Sub-pathway: S-adenosylmethioninamine from S-adenosyl-L-methionine
Step 1 of 1: S-adenosylmethionine decarboxylase proenzyme, gene SAMDC1, UniProt O80402, EC 4.1.1.50
  S-adenosyl-L-methionine + H(+) = S-adenosyl 3-(methylsulfanyl)propylamine + CO2 [RHEA:15981]
  Cofactors: pyruvate

Pathway: S-adenosylmethioninamine biosynthesis (amine and polyamine biosynthesis) in Nicotiana sylvestris (Wood tobacco) (South American tobacco).
